ZSCAN2 protein (gene ZSCAN2, UniProt A6QPD1, BMDBP02497)

Organism: Bos taurus
Type: enzyme
General function: Involved in transcription factor activity

Associated metabolites
Zinc